antigen processing and presentation
Signed pathway graph from BioCarta. Organism: Homo sapiens.
Genes (4): CD74, KLK3, TAP1, TAP2

MHC class II promotes (+) MHC class II biosynthetic process (process); degradation (process)
Class I MHC promotes (+) MHC class I biosynthetic process (process)
MHC class II/Ii is a complex of CD74, MHC class II
MHC class II/Ii activates or gives rise to (+) MHC class II/Ii
MHC class II/Ii promotes (+) degradation (process)
External Antigen activates or gives rise to (+) External Antigen
External Antigen promotes (+) degradation (process)
KLK3 promotes (+) degradation (process)
LMP promotes (+) degradation (process)
TAP1 activates or gives rise to (+) peptide
TAP2 activates or gives rise to (+) peptide
peptide promotes (+) degradation (process)
MHC class II/peptide is a complex of peptide, MHC class II
MHC class II/peptide activates or gives rise to (+) MHC class II(m)/peptide(ex)
Class I MHC/peptide is a complex of peptide, Class I MHC
Class I MHC/peptide activates or gives rise to (+) Class I MHC(m)/peptide(ex)